Causal activity model. Organism: Mus musculus.

1. activity of H3f4 [mutant phenotype: PMID 28099840]
   part of: spermatogonial cell division [PMID 28099840]
2. activity of H3f4 [mutant phenotype: PMID 28099840]
   is causally upstream of step 3 (regulation of cell differentiation) [mutant phenotype: PMID 28099840]
3. regulation of cell differentiation
   occurs in: spermatogonium [PMID 28099840]
Other statements:
- H3f4 (part of nucleosome (located in nucleus (part of primary spermatocyte))) [direct assay: PMID 28099840]

Gene products: H3f4

Model: Testis-Specific Histone Variant H3t Gene Is Essential for Entry into Spermatogenesis (mouse)